EC 2.8.2.40: omega-hydroxy-beta-dihydromenaquinone-9 sulfotransferase

Reaction catalysed:
- omega-hydroxy-beta-dihydromenaquinone-9 + 3'-phosphoadenylyl sulfate = omega-sulfo-beta-dihydromenaquinone-9 + adenosine 3',5'-bisphosphate + H(+)
Comments:
- The enzyme catalyzes the last step in the production of omega-sulfo-beta-dihydromenaquinone-9 by members of the Mycobacterium tuberculosis complex.
Class: Transferases (EC 2.-.-.-) > Transferring sulfur-containing groups (EC 2.8.-.-) > Sulfotransferases (EC 2.8.2.-)
Rhea reactions: omega-hydroxy-beta-dihydromenaquinone-9 + 3'-phosphoadenylyl sulfate = omega-sulfo-beta-dihydromenaquinone-9 + adenosine 3',5'-bisphosphate + H(+) (RHEA:58892)

Swiss-Prot proteins (3 in 3 organisms):
- Mycobacterium bovis (strain ATCC BAA-935 / AF2122/97): stf3 (P64964)
- Mycobacterium tuberculosis (strain ATCC 25618 / H37Rv): stf3 (P9WLG1)
- Mycobacterium tuberculosis (strain CDC 1551 / Oshkosh): stf3 (P9WLG0)
